Caption: The perchlorate reduction pathway (red) accumulates chlorate, which can react with reductants and generate reactive chlorine species (gray) or be consumed by the chlorate reduction pathway (orange). We did not find evidence for the release of chlorite and oxygen by the perchlorate and chlorate reduction pathways, though both chemicals can react with any reductants in the periplasm. Perchlorate and chlorate reduction remove the products of atmospheric oxidation of chlorine (dashed yellow). Co-metabolic or inadvertent enzyme activities are not shown.
Paper: Identification of a parasitic symbiosis between respiratory metabolisms in the biogeochemical chlorine cycle. Tyler P. Barnum, et al. ISME J. 2020 May;14(5):1194-1206. PMC7174294, F5
Pathway figure: The production and degradation of chlorine oxyanions
